Organism: Homo sapiens
Source: CORUM
Purification: affinity chromatography technology; molecular sieving
Reference: PMID 12453419

Subunits (28):
- SIN3A (SIN3 transcription regulator family member A): Paired amphipathic helix protein Sin3a
- RBBP4 (RB binding protein 4, chromatin remodeling factor): Histone-binding protein RBBP4
- RBBP7 (RB binding protein 7, chromatin remodeling factor): Histone-binding protein RBBP7
- CPSF2 (cleavage and polyadenylation specific factor 2): Cleavage and polyadenylation specificity factor subunit 2
- MTA2 (metastasis associated 1 family member 2): Metastasis-associated protein MTA2
- TAF1 (TATA-box binding protein associated factor 1): Transcription initiation factor TFIID subunit 1
- KMT2A (lysine methyltransferase 2A): Histone-lysine N-methyltransferase 2A
- HDAC2 (histone deacetylase 2): Histone deacetylase 2
- TAF6 (TATA-box binding protein associated factor 6): Transcription initiation factor TFIID subunit 6
- SMARCC1 (SWI/SNF related BAF chromatin remodeling complex subunit C1): SWI/SNF complex subunit SMARCC1
- RAN (RAN, member RAS oncogene family): GTP-binding nuclear protein Ran
- CHD3 (chromodomain helicase DNA binding protein 3): Chromodomain-helicase-DNA-binding protein 3
- TAF12 (TATA-box binding protein associated factor 12): Transcription initiation factor TFIID subunit 12
- SAP18 (Sin3A associated protein 18): Histone deacetylase complex subunit SAP18
- EFTUD2 (elongation factor Tu GTP binding domain containing 2): 116 kDa U5 small nuclear ribonucleoprotein component
- HDAC1 (histone deacetylase 1): Histone deacetylase 1
- SMARCA5 (SNF2 related chromatin remodeling ATPase 5): SWI/SNF-related matrix-associated actin-dependent regulator of chromatin subfamily A member 5
- SAP30 (Sin3A associated protein 30): Histone deacetylase complex subunit SAP30
- SMARCA2 (SWI/SNF related BAF chromatin remodeling complex subunit ATPase 2): Probable global transcription activator SNF2L2
- TBP (TATA-box binding protein): TATA-box-binding protein
- MBD3 (methyl-CpG binding domain protein 3): Methyl-CpG-binding domain protein 3
- WDR5 (WD repeat domain 5): WD repeat-containing protein 5
- TAF9 (TATA-box binding protein associated factor 9): Transcription initiation factor TFIID subunit 9
- SYMPK (symplekin scaffold protein): Symplekin
- KDM1A (lysine demethylase 1A): Lysine-specific histone demethylase 1A
- SMARCB1 (SWI/SNF related BAF chromatin remodeling complex subunit B1): SWI/SNF-related matrix-associated actin-dependent regulator of chromatin subfamily B member 1
- RBBP5 (RB binding protein 5, histone lysine methyltransferase complex subunit): Retinoblastoma-binding protein 5
- SMARCC2 (SWI/SNF related BAF chromatin remodeling complex subunit C2): SWI/SNF complex subunit SMARCC2

Complex: ALL-1 supercomplex
The proteins associated with ALL-1 can be classified into eight groups. (1) BRM, BAF170, BAF155, and INI1, the core components of the ATP-dependent SWI/SNF nucleosome remodeling complex, (2) Mi2, MTA1-L1, HDAC1, HDAC2, RbAp46, RbAp48, MBD3, and KIAA0601, all components of the NuRD complex, (3) Sin3A, SAP30, SAP18, HDAC1, HDAC2, RbAp48, and RbAp46, components of the histone deacetylase Sin3A complex, (4) hSNF2H, homolog of ISWI, an ATP-dependent nucleosome remodeling and assembly factor, (5) TAFII250, TAFII80, TAFII31, TAFII20, and TBP, components of the TFIID complex, (6) RbBP5 and WDRP5, components of the yeast Set1 complex, which methylates H3-K4. (7) Proteins involved in RNA processing, CPSF, Symplekin and EFTUD2. (8) Ran, which functions in nucleocytoplasmic transport and in spindle assembly during mitosis.
Functions: nucleus; DNA topological change; regulation of DNA-templated transcription; protein deacetylation; protein methylation; chromosome organization; regulation of RNA biosynthetic process
